Organism: Mus musculus

Receptors in cell-cell communication lists:
Tlr4 (Toll-like receptor 4): listed by LIANA mouse consensus, OmniPath ligrecextra; PMID 21829704, 21220427, 17635639, 32196115
Tlr7 (Toll-like receptor 7): listed by LIANA mouse consensus, OmniPath ligrecextra; PMID 32196115
A0A0J9YTV4: listed by OmniPath ligrecextra; PMID 32196115
Tlr6 (Toll-like receptor 6): listed by LIANA mouse consensus

Ligand: Irak4
Protein name: Interleukin-1 receptor-associated kinase 4